Transcription factor: NPM1 (nucleophosmin 1)
Species: Homo sapiens
Database: TRRUST v2
Content: regulatory links found by sentence-based text mining and checked by hand

Activated targets (3):
- CDKN1A (cyclin dependent kinase inhibitor 1A): PMID 19221506
- PTPN6 (protein tyrosine phosphatase non-receptor type 6): PMID 16825495
- TAF1A (TATA-box binding protein associated factor, RNA polymerase I subunit A): PMID 17069796

Repressed targets (2):
- ATF5 (activating transcription factor 5): PMID 22528486
- MDM2 (MDM2 proto-oncogene): PMID 23393136

Targets, direction not stated (6):
- BRD4 (bromodomain containing 4): PMID 24220271
- CCND1 (cyclin D1): PMID 18625744
- DNMT1 (DNA methyltransferase 1): PMID 19887607
- ELF4 (E74 like ETS transcription factor 4): PMID 23393136
- RPL3 (ribosomal protein L3): PMID 21705779
- USP7 (ubiquitin specific peptidase 7): PMID 23183427
